MNXR207200: reaction in the MetaNetX namespace

Reaction: L-citrulline (MNXM1582139) [side 1] + L-valine (MNXM199) [side 2] + Na(+) (MNXM27) [side 2] = L-citrulline (MNXM1582139) [side 2] + L-valine (MNXM199) [side 1] + Na(+) (MNXM27) [side 1]
Mass and charge balanced. Transport between compartments.
Compounds:
- L-citrulline (MNXM1582139; vmhM:citr_L), C6H13N3O3, charge 0, SMILES NC(=O)NCCC[C@H]([NH3+])C(=O)[O-]
- L-valine (MNXM199; chebi:57762), C5H11NO2, charge 0, SMILES CC(C)[C@H]([NH3+])C(=O)[O-]
- Na(+) (MNXM27; chebi:29101), Na, charge 1, SMILES [Na+]

The same reaction in each source database:
- VMH r1976: Sodium [extracellular] + L-citrulline [cytosol] + L-valine [extracellular] => Sodium [cytosol] + L-valine [cytosol] + L-citrulline [extracellular]
